Complement factor B-b (Complement factor B, CFB, UniProt P00751)

Organism: Homo sapiens
EC: 3.4.21.47

Regulation
[Complement factor B:Complement C3b] activates (+) [Complement factor B-b:Complement C3b]
Complement factor D activates (+) [Complement factor B-b:Complement C3b]
[Complement factor B-b:Complement C3b] activates (+) Complement factor B-a
[Complement factor B-b:Complement C3b] activates (+) [Complement factor B-b:Complement C3b:Properdin]
Properdin activates (+) [Complement factor B-b:Complement C3b:Properdin]
[Complement factor B-b:Complement C3b:Properdin] activates (+) [Properdin:Complement factor B-b:Complement C3b:Complement C5]
[Properdin:Complement factor B-b:Complement C3b:Complement C5] activates (+) Complement C5a
[Properdin:Complement factor B-b:Complement C3b:Complement C5] activates (+) [Properdin:Complement C5b:Complement factor B-b:Complement C3b:Complement component C6]
Complement component C6 activates (+) [Properdin:Complement C5b:Complement factor B-b:Complement C3b:Complement component C6]
[Properdin:Complement C5b:Complement factor B-b:Complement C3b:Complement component C6] activates (+) [Complement C5b:Complement component C6:Complement component C7]

Function
Factor B which is part of the alternate pathway of the complement system is cleaved by factor D into 2 fragments: Ba and Bb. Bb, a serine protease, then combines with complement factor 3b to generate the C3 or C5 convertase. It has also been implicated in proliferation and differentiation of preactivated B-lymphocytes, rapid spreading of peripheral blood monocytes, stimulation of lymphocyte blastogenesis and lysis of erythrocytes. Ba inhibits the proliferation of preactivated B-lymphocytes.